Organism: Homo sapiens
Specific function: DNA-dependent RNA polymerase catalyzes the transcription of DNA into RNA using the four ribonucleoside triphosphates as substrates. Specific peripheric component of RNA polymerase III which synthesizes small RNAs, such as 5S rRNA and tRNAs. Plays a key role in sensing and limiting infection by intracellular bacteria and DNA viruses. Acts as nuclear and cytosolic DNA sensor involved in innate immune response. Can sense non-self dsDNA that serves as template for transcription into dsRNA. The non-self RNA polymerase III transcripts induce type I interferon and NF- Kappa-B through the RIG-I pathway (By similarity).Accessory protein for the calcitonin gene-related peptide (CGRP) receptor. It modulates CGRP responsiveness in a variety of tissues.
Domains: RNA_pol_Rpb4 (PF03874)

Associated metabolites:
Calcitonin gene-related peptide; Calcitonin

Pathways:
RNA polymerase (map03020)

Gene Ontology:
Biological process: transcription by RNA polymerase III; neuropeptide signaling pathway; positive regulation of type I interferon production; transcription initiation from RNA polymerase III promoter; defense response to virus; innate immune response
Cellular component: DNA polymerase III complex; acrosomal vesicle; cytosol; plasma membrane; DNA-directed RNA polymerase III complex; nucleoplasm
Molecular function: DNA-directed RNA polymerase activity; calcitonin gene-related peptide receptor activity; nucleotide binding

References:
PMID 14702039, PMID 15489334, PMID 17974005, PMID 12853948, PMID 12391170, PMID 16344560, PMID 10067875, PMID 12482973

Protein: DNA-directed RNA polymerase III subunit RPC9 (gene CRCP, UniProt O75575, HMDBP12701); also called RNA polymerase III subunit C9, Calcitonin gene-related peptide-receptor component protein, CGRP-RCP, CGRP-receptor component protein, CGRPRCP, HsC17